Caption: The proposed immunopathophysiological mechanisms of stress-limiting effects of 1,3,4-thiadiazine compounds in myocardial infarction (based on the compound L-17 properties). Legend: blue—the main mechanisms of action of the substituted 1,3,4-thadiazines on the course of stress reaction are highlighted; red—mechanisms acting on the tissue damage; yellow—action of the compounds on the serotonin-mediated disorders of microcirculation. Systemic effects of 1,3,4-thadiazines included: (1) the increase in neuronal stress-resistance mediated through D2 receptors; (2) the increase in synaptic availability of 5-HT, mediated via SERT and M1 receptors; (3) the reduction in the levels of stress cytokinemia, mediated via NET, M1 and D2 receptors; (4) the reduction of stress hormonal response and sensitivity of pituitary-adrenal system mediated through blockade of M1 receptors; (5) the reduction of stress-mediated decrease in insulin production in the pancreas and prevention of stress hyperglycemia due to action on dopamine receptors; (6) the decrease in of blood glucose levels, which, on the background of M-cholinoreceptor blockade, led to the decrease inoxidative stress in tissues. Local effects of substituted 1,3,4-thadiazines included: (i) the reduction of oxidative stress levels and the suppression of the intensity of the local inflammatory process by inhibiting chemotaxis and migration of leukocytes, which was mediated through the blockade of muscarinic receptors and the kinase signal pathway PI3K-AKT; (7) the increased apoptosis, increased macrophage infiltration, decreased macrophage release of proinflammatory cytokines via blockade of D-receptors; (8) the decreased platelet activation and aggregation preventing the development of microcirculatory disorders and, as a consequence, secondary damage to the myocardial tissues (9–10) through a synergistic blockade of the serotonergic and adrenergic systems.
Paper: Immunomodulatory Action of Substituted 1,3,4-Thiadiazines on the Course of Myocardial Infarction. Alexey P. Sarapultsev, et al. Molecules. 2018 Jul;23(7):1611. PMC6099947, Figure 4
Pathway figure: Proposed immunopathophysiological mechanisms of stress-limiting effects of 1,3,4-thiadiazine compounds in myocardial infarction (based on the compound L-17 properties)
